Level of organisation: Tissue
Organ: thyroid gland
Component: object Adenoma (D000236), action increased
Component: object Carcinoma (D002277), action increased
Upstream events: Increase, Hyperplasia (follicular cells)
Taxa (evidence): rat, mouse

Name: Increase, Adenomas/carcinomas (follicular cell)
Key event 741, AOP-Wiki

Part of:
- Inhibition of iodide pump activity leading to follicular cell adenomas and carcinomas (in rat and mouse) (AOP 110, as adverse outcome)
- Inhibition of thyroid peroxidase leading to follicular cell adenomas and carcinomas (in rat and mouse) (AOP 119, as adverse outcome)
- Enhanced hepatic clearance of thyroid hormones leading to thyroid follicular cell adenomas and carcinomas in the rat and mouse (AOP 162, as adverse outcome)